Organism: Micrococcus luteus (strain ATCC 4698 / DSM 20030 / JCM 1464 / CCM 169 / CCUG 5858 / IAM 1056 / NBRC 3333 / NCIMB 9278 / NCTC 2665 / VKM Ac-2230) (Micrococcus lysodeikticus)

Sub-pathway: L-leucine from 3-methyl-2-oxobutanoate
Step 2 of 4: 3-isopropylmalate dehydratase small subunit, gene leuD (Mlut_08750), UniProt C5CAC9, EC 4.2.1.33
  (2R,3S)-3-isopropylmalate = (2S)-2-isopropylmalate [RHEA:32287]
  Evidence for the pathway: by sequence model

Pathway: L-leucine biosynthesis (amino-acid biosynthesis) in Micrococcus luteus (strain ATCC 4698 / DSM 20030 / JCM 1464 / CCM 169 / CCUG 5858 / IAM 1056 / NBRC 3333 / NCIMB 9278 / NCTC 2665 / VKM Ac-2230) (Micrococcus lysodeikticus).
